Tpd52 (MGI:MGI:107749)
Organism: Mus musculus
Type: Gene Ontology causal activity model

Annotated activities:
- Tpd52 has identical protein binding; input Tpd52 [PMID 9484778]
- Tpd52 acts causally upstream of or within positive regulation of cell population proliferation [PMID 17314271]
- Tpd52 has protein binding [PMID 9484778]